il20ra (ZFIN:ZDB-GENE-040724-249)
Organism: Danio rerio
Type: Gene Ontology causal activity model

Annotated activities:
- il20ra has cytokine receptor activity [PMID 17371995]
Other statements:
- il20ra (located in membrane) [PMID 17371995]